# UDP (part 1 of 2)
KEGG compound C00015
Also called: Uridine 5'-diphosphate

## Properties
  Formula: C9H14N2O12P2
  Exact mass: 404.0022
  Mol weight: 404.16

## Reactions
  UDP + H2O <=> UMP + Orthophosphate (R00155, EC 3.6.1.5, 3.6.1.6)
  ATP + UDP <=> ADP + UTP (R00156, EC 2.7.4.6)
  UTP + AMP <=> UDP + ADP (R00157, EC 2.7.4.10)
  ATP + UMP <=> ADP + UDP (R00158, EC 2.7.4.14, 2.7.4.22)
  UTP + H2O <=> UDP + Orthophosphate (R00159, EC 3.6.1.39, 3.6.1.5)
  UDP-glucose + Amylose <=> UDP + Amylose (R00292, EC 2.4.1.11, 2.4.1.242)
  UDP-N-acetyl-alpha-D-glucosamine + H2O <=> N-Acetyl-D-mannosamine + UDP (R00414, EC 3.2.1.183, 5.1.3.14)
  UDP-N-acetyl-alpha-D-glucosamine + Protein asparagine <=> UDP + 4-N-(N-Acetyl-D-glucosaminyl)-protein (R00417, EC 2.4.1.94)
  RNA + Orthophosphate <=> RNA + UDP (R00438, EC 2.7.7.8)
  UDP-alpha-D-galactose + D-Glucose <=> UDP + Lactose (R00503, EC 2.4.1.22)
  UDP-alpha-D-galactose + Galactan <=> Galactan + UDP (R00506, EC 2.4.1.-)
  UTP + Pyruvate <=> UDP + Phosphoenolpyruvate (R00659, EC 2.7.1.40)
  UDP-glucose + D-Fructose 6-phosphate <=> UDP + Sucrose 6'-phosphate (R00766, EC 2.4.1.14)
  UTP + D-Fructose 6-phosphate <=> UDP + D-Fructose 1,6-bisphosphate (R00769, EC 2.7.1.11)
  UDP-glucose + D-Fructose <=> UDP + Sucrose (R00806, EC 2.4.1.13)
  UDP-alpha-D-galactose + Sucrose <=> UDP + 6F-alpha-D-Galactosylsucrose (R00809, EC 2.4.1.167)
  UDP-glucose + D-Glucose 6-phosphate <=> UDP + alpha,alpha'-Trehalose 6-phosphate (R00836, EC 2.4.1.15)
  UDP-alpha-D-galactose + sn-Glycerol 3-phosphate <=> UDP + 2-(alpha-D-Galactosyl)-sn-glycerol 3-phosphate (R00853, EC 2.4.1.137)
  UDP-alpha-D-galactose + sn-Glycerol 3-phosphate <=> UDP + alpha-D-Galactosyl-(1,1')-sn-glycerol 3-phosphate (R00854, EC 2.4.1.96)
  UDP-glucose + Dolichyl phosphate <=> UDP + Dolichyl beta-D-glucosyl phosphate (R01005, EC 2.4.1.117)
  UDP-N-acetyl-alpha-D-glucosamine + Archaeal dolichyl phosphate <=> UDP + Archaeal dolichyl N-acetyl-alpha-D-glucosaminyl phosphate (R01008, EC 2.4.1.153)
  UDP-alpha-D-galactose + myo-Inositol <=> UDP + alpha-D-Galactosyl-(1->3)-1D-myo-inositol (R01192, EC 2.4.1.123)
  UDP-alpha-D-galactose + N-Acetyl-D-glucosamine <=> UDP + N-Acetyllactosamine (R01205, EC 2.4.1.90)
  UDP-glucose + Phenol <=> UDP + Aryl beta-D-glucoside (R01240, EC 2.4.1.35)
  UDP-glucose + 4-Hydroxybenzoate <=> UDP + 4-(beta-D-Glucosyloxy)benzoate (R01304, EC 2.4.1.194)
  UDP-glucuronate + ROH <=> UDP + beta-D-Glucuronoside (R01383, EC 2.4.1.17)
  UDP-D-xylose + Dolichyl phosphate <=> UDP + Dolichyl D-xylosyl phosphate (R01472, EC 2.4.2.32)
  UDP-D-xylose <=> Pentosan + UDP (R01474)
  UDP-glucose + N-Acylsphingosine <=> UDP + Glucosylceramide (R01497, EC 2.4.1.80)
  UDP-alpha-D-galactose + N-Acylsphingosine <=> UDP + Galactosylceramide (R01500, EC 2.4.1.47)
  UDP-glucose + Nicotinate <=> UDP + N-Glucosylnicotinate (R01722, EC 2.4.1.196)
  UDP-glucose + Pyridoxine <=> UDP + 5'-O-beta-D-Glucosylpyridoxine (R01912, EC 2.4.1.160)
  UDP-alpha-D-galactose + Sphingosine <=> UDP + Psychosine (R01928, EC 2.4.1.23, 2.4.1.47)
  UDP-glucose + Lipopolysaccharide <=> UDP + D-Glucosyllipopolysaccharide (R01994, EC 2.4.1.58, 2.4.1.-)
  UDP-glucose + Lipopolysaccharide <=> UDP + alpha-D-Glucosyllipopolysaccharide (R01995, EC 2.4.1.73)
  UDP-N-acetyl-alpha-D-glucosamine + Lipopolysaccharide <=> UDP + N-Acetyl-D-glucosaminyllipopolysaccharide (R01996, EC 2.4.1.56)
  UDP-alpha-D-galactose + Lipopolysaccharide <=> UDP + 3-alpha-D-Galactosyl-[lipopolysaccharide glucose] (R01997, EC 2.4.1.44)
  dUDP + Thioredoxin disulfide + H2O <=> Thioredoxin + UDP (R02018, EC 1.17.4.1)
  UDP-glucose + Sterol <=> UDP + Sterol 3-beta-D-glucoside (R02113, EC 2.4.1.173)
  UDP-glucose + Zeatin <=> UDP + O-beta-D-Glucosylzeatin (R02118, EC 2.4.1.203)
  UDP-D-xylose + Zeatin <=> UDP + O-beta-D-Xylosylzeatin (R02119, EC 2.4.2.40)
  UDP-glucose + Quercetin <=> UDP + Isoquercitrin (R02158, EC 2.4.1.91)
  UDP-glucose + (-)-Menthol <=> UDP + (-)-Menthyl O-beta-D-glucoside (R02179, EC 2.4.1.127)
  UDP-N-acetyl-D-galactosamine + Polypeptide <=> UDP + N-Acetyl-alpha-D-galactosaminyl-polypeptide (R02183, EC 2.4.1.41)
  UDP-glucose + trans-Cinnamate <=> UDP + trans-Cinnamoyl beta-D-glucoside (R02256, EC 2.4.1.177)
  UDP-N-acetyl-alpha-D-glucosamine + Chitin <=> UDP + Chitin (R02335, EC 2.4.1.16)
  Estrone + UDP-glucuronate <=> Estrone glucuronide + UDP (R02358, EC 2.4.1.17)
  UDP-glucose + Sinapate <=> UDP + 1-O-Sinapoyl-beta-D-glucose (R02380, EC 2.4.1.120, 2.4.1.126)
  UDP-glucose + Aniline <=> UDP + N-D-Glucosylarylamine (R02388, EC 2.4.1.71)
  2 UDP-glucuronate + Bilirubin <=> 2 UDP + Bilirubin beta-diglucuronide (R02389, EC 2.4.1.17)
  Androsterone + UDP-glucuronate <=> Androsterone glucuronide + UDP (R02478, EC 2.4.1.17)
  Testosterone + UDP-glucuronate <=> Testosterone glucuronide + UDP (R02502, EC 2.4.1.17)
  UDP-glucose + Coniferyl alcohol <=> UDP + Coniferin (R02594, EC 2.4.1.111)
  UDP-N-acetyl-alpha-D-glucosamine + 1-Phosphatidyl-D-myo-inositol <=> UDP + N-Acetyl-D-glucosaminylphosphatidylinositol (R02654, EC 2.4.1.198)
  UDP-glucose + 1,2-Diacyl-sn-glycerol <=> UDP + 3-D-Glucosyl-1,2-diacylglycerol (R02689, EC 2.4.1.315, 2.4.1.336)
  UDP-alpha-D-galactose + 1,2-Diacyl-sn-glycerol <=> UDP + 1,2-Diacyl-3-beta-D-galactosyl-sn-glycerol (R02691, EC 2.4.1.46)
  N-Acetyl-D-mannosamine + UDP <=> UDP-N-acetyl-D-mannosamine + H2O (R02707, EC 5.1.3.14, 3.2.1.-)
  UDP-glucose + 4-Hydroxymandelonitrile <=> UDP + Taxiphyllin (R02709, EC 2.4.1.178)
  UDP-glucose + Poly(ribitol phosphate) <=> UDP + beta-D-Glucosylpoly(ribitol phosphate) (R02716, EC 2.4.1.53)
  UDP-N-acetyl-alpha-D-glucosamine + Poly(ribitol phosphate) <=> UDP + N-Acetyl-D-glucosaminyl-poly(ribitol phosphate) (R02717, EC 2.4.1.70)
  UDP-glucose + alpha-D-Glucose 6-phosphate <=> UDP + alpha,alpha'-Trehalose 6-phosphate (R02737, EC 2.4.1.15)
  UDP-N-acetyl-alpha-D-glucosamine + beta-D-Galactosyl-(1->4)-N-acetyl-beta-D-glucosaminyl-R <=> UDP + N-Acetyl-beta-D-glucosaminyl-1,3-beta-D-galactosyl-1,4-N-acetyl-D-glucosaminyl-R (R02789, EC 2.4.1.149)
  UDP-N-acetyl-alpha-D-glucosamine + beta-D-Galactosyl-(1->4)-N-acetyl-beta-D-glucosaminyl-R <=> UDP + N-Acetyl-beta-D-glucosaminyl-1,6-beta-D-galactosyl-1,4-N-acetyl-D-glucosaminyl-R (R02790, EC 2.4.1.150)
  UDP-alpha-D-galactose + beta-D-Galactosyl-(1->4)-N-acetyl-beta-D-glucosaminyl-R <=> UDP + alpha-D-Galactosyl-1,3-beta-D-galactosyl-1,4-N-acetyl-D-glucosaminyl-R (R02791, EC 2.4.1.87)
  UDP-glucose + Cellulose <=> UDP + Cellulose (R02889, EC 2.4.1.12)
  UDP-glucose + Naringenin <=> UDP + Naringenin 7-O-beta-D-glucoside (R02897, EC 2.4.1.185)
  Retinoate + UDP-glucuronate <=> all-trans-Retinoyl-beta-glucuronide + UDP (R02902, EC 2.4.1.17)
  UDP-glucose + Genistein <=> UDP + Genistin (R02932, EC 2.4.1.170)
  UDP-glucose + 4-Coumarate <=> UDP + 4-O-beta-D-Glucosyl-4-hydroxycinnamate (R02951, EC 2.4.1.126)
  UDP-L-arabinofuranose + Arabinan <=> Arabinan + UDP (R03078)
  UDP-L-arabinose <=> Pentosan + UDP (R03079)
  Estradiol-17beta + UDP-glucuronate <=> Estradiol-17beta 3-glucuronide + UDP (R03091, EC 2.4.1.17)
  UDP-glucose + Indole-3-acetate <=> UDP + Indole-3-acetyl-beta-1-D-glucoside (R03094, EC 2.4.1.121)
  UDP-glucose + 1,3-beta-D-Glucan <=> UDP + 1,3-beta-D-Glucan (R03118, EC 2.4.1.34)
  UDP-glucose + Polyprenyl phosphate <=> UDP + Polyprenylphosphate-glucose (R03190, EC 2.4.1.78)
  UDP-glucose + Phenylacetothiohydroximate <=> UDP + Desulfoglucotropeolin (R03213, EC 2.4.1.195)
  UTP + D-Tagatose 6-phosphate <=> UDP + D-Tagatose 1,6-bisphosphate (R03238, EC 2.7.1.11)
  UDP-glucose + Flavonol <=> UDP + Flavonol 3-O-beta-D-glucoside (R03267, EC 2.4.1.91)
  UDP-D-xylose + Flavonol 3-O-D-glycoside <=> UDP + Flavonol 3-O-D-xylosylglycoside (R03268, EC 2.4.2.35)
  UDP-glucose + Gallate <=> UDP + 1-O-Galloyl-beta-D-glucose (R03297, EC 2.4.1.136)
  Glucosylceramide + UDP-alpha-D-galactose <=> Lactosylceramide + UDP (R03354, EC 2.4.1.274)
  UDP-alpha-D-galactose + Procollagen 5-hydroxy-L-lysine <=> UDP + 5-(D-Galactosyloxy)-L-lysine-procollagen (R03380, EC 2.4.1.50)
  UDP-alpha-D-galactose + Lactosylceramide <=> UDP + alpha-D-Galactosyl-(1->4)-beta-D-galactosyl-(1->4)-beta-D-glucosyl-(1<->1)-ceramide (R03486, EC 2.4.1.228)
  UDP-N-acetyl-D-galactosamine + Lactosylceramide <=> UDP + GA2 (R03490, EC 2.4.1.92)
  UDP-N-acetyl-alpha-D-glucosamine + N-Acetyl-alpha-D-galactosaminyl-polypeptide <=> UDP + N-Acetyl-beta-D-glucosaminyl-(1->3)-N-acetyl-D-galactosaminyl-R (R03513, EC 2.4.1.147)
  UDP-N-acetyl-alpha-D-glucosamine + N-Acetyl-beta-D-glucosaminyl-(1->3)-N-acetyl-D-galactosaminyl-R <=> UDP + N-Acetyl-beta-D-glucosaminyl-(1->6)-[N-acetyl-beta-D-glucosaminyl-(1->3)]-N-acetyl-alpha-D-galactosaminyl-R (R03514, EC 2.4.1.148)
  UDP-glucose + ROH <=> UDP + beta-D-Glucoside (R03526, EC 2.4.1.35)
  UDP-glucose + Methylazoxymethanol <=> UDP + Cycasin (R03547, EC 2.4.1.171)
  UDP-glucose + 7,8-Dihydroxycoumarin <=> UDP + Daphnin (R03548, EC 2.4.1.104)
  UDP-glucose + Salicyl alcohol <=> UDP + Salicin (R03558, EC 2.4.1.172)
  UDP-glucose + Vitexin <=> Vitexin 2''-O-beta-D-glucoside + UDP (R03565, EC 2.4.1.105)
  UDP-glucose + Alizarin <=> UDP + 1-Hydroxy-2-(beta-D-glucosyloxy)-9,10-anthraquinone (R03573, EC 2.4.1.103)
  UDP-glucose + Apigenin <=> UDP + Apigenin 7-O-beta-D-glucoside (R03574, EC 2.4.1.81)
  UDP-glucose + Luteolin <=> UDP + Luteolin 7-O-beta-D-glucoside (R03588, EC 2.4.1.81)
  UDP-glucuronate + Luteolin <=> UDP + Luteolin 7-O-glucuronide (R03589, EC 2.4.1.189)
  UDP-glucose + Scopoletin <=> UDP + Scopolin (R03594, EC 2.4.1.128)
  UDP-glucose + Sinapyl alcohol <=> UDP + Syringin (R03605, EC 2.4.1.111)
  UDP-glucose + Acetone cyanohydrin <=> UDP + Linamarin (R03625, EC 2.4.1.63)
  UDP-alpha-D-galactose + Galactogen <=> UDP + (1->6)-beta-D-Galactosylgalactogen (R03679, EC 2.4.1.205)
  UDP-glucose + Gibberellin A3 <=> UDP + Gibberellin 2-O-beta-D-glucoside (R03680, EC 2.4.1.176)
  UDP-glucose + Glycogenin <=> UDP + alpha-D-Glucosylglycogenin (R03681, EC 2.4.1.186)
  UDP-glucose + Isovitexin <=> Isovitexin 2''-O-beta-D-glucoside + UDP (R03686, EC 2.4.1.106)
  UDP-glucose + trans-2-Hydroxycinnamate <=> UDP + trans-beta-D-Glucosyl-2-hydroxycinnamate (R03710, EC 2.4.1.114)
  UDP-glucose + Anthocyanidin <=> UDP + Anthocyanidin 3-O-beta-D-glucoside (R03797, EC 2.4.1.115)
  UDP-L-rhamnose + Flavonol 3-O-beta-D-glucoside <=> UDP + Flavonol 3-O-[alpha-L-rhamnosyl-(1->6)-beta-D-glucoside] (R03880, EC 2.4.1.159)
  UDP-D-xylose + 1,4-beta-D-Xylan <=> UDP + 1,4-beta-D-Xylan (R03928, EC 2.4.2.24)
  UDP-alpha-D-galactose + Glycosaminoglycan <=> UDP + D-Galactosylglycosaminoglycan (R03981, EC 2.4.1.74)
  UDP-glucose + 1,3-alpha-D-Glucan <=> UDP + 1,3-alpha-D-Glucan (R03996, EC 2.4.1.183)
  UDP-glucose + 4-Coumaryl alcohol <=> UDP + 4-Hydroxycinnamyl alcohol 4-D-glucoside (R04005, EC 2.4.1.111)
  Galactosylceramide + UDP-alpha-D-galactose <=> Digalactosylceramide + UDP (R04016, EC 2.4.1.-)
  UDP-glucose + N6-Alkylaminopurine <=> UDP + N6-Alkylaminopurine-7-beta-D-glucoside (R04071, EC 2.4.1.118)
  UDP-glucose + Hydroxyanthraquinone <=> UDP + Glucosyloxyanthraquinone (R04108, EC 2.4.1.181)
  UDP-glucose + 13-Hydroxydocosanoic acid <=> UDP + 13-beta-D-Glucosyloxydocosanoate (R04127, EC 2.4.1.158)
  UDP-N-acetyl-D-galactosamine + Globoside <=> UDP + N-Acetyl-D-galactosaminyl-N-acetyl-D-galactosaminyl-1,3-D-galactosyl-1,4-D-galactosyl-1,4-D-glucosylceramide (R04182, EC 2.4.1.88)
  UDP-glucose + (S)-4-Hydroxymandelonitrile <=> UDP + Dhurrin (R04296, EC 2.4.1.85)
  UDP-alpha-D-galactose + 2-(2-Hydroxyacyl)sphingosine <=> UDP + 1-(beta-D-Galactosyl)-2-(2-hydroxyacyl)sphingosine (R04322, EC 2.4.1.47)
  UDP-alpha-D-galactose + Indole-3-acetyl-myo-inositol <=> UDP + 5-O-(Indol-3-ylacetyl-myo-inositol) D-galactoside (R04334, EC 2.4.1.156)
  UDP-L-arabinose + Indole-3-acetyl-myo-inositol <=> UDP + Indol-3-ylacetyl-myo-inositol L-arabinoside (R04335, EC 2.4.2.34)
  UDP-D-galacturonate + Pectate <=> UDP + Pectate (R04343, EC 2.4.1.43)
  Etiocholanolone + UDP-glucuronate <=> Etiocholan-3alpha-ol-17-one 3-glucuronide + UDP (R04352, EC 2.4.1.17)
  2-Methoxyestrone + UDP-glucuronate <=> 2-Methoxyestrone 3-glucuronide + UDP (R04353, EC 2.4.1.17)
  2-Methoxy-17beta-estradiol + UDP-glucuronate <=> 2-Methoxy-estradiol-17beta 3-glucuronide + UDP (R04354, EC 2.4.1.17)
  UDP-glucose + Sarsasapogenin <=> UDP + Asparagoside A (R04359, EC 2.4.1.193)
  3-D-Glucosyl-1,2-diacylglycerol + UDP-glucose <=> Diglucosyldiacylglycerol + UDP (R04377, EC 2.4.1.315)
  UDP-N-acetyl-D-galactosamine + alpha-L-Fucosyl-1,2-beta-D-galactoside <=> UDP + N-Acetyl-alpha-D-galactosaminyl-(1,3)-[alpha-L-fucosyl-(1,2)]-D-galactoside (R04423, EC 2.4.1.40)
  UDP-alpha-D-galactose + D-Galactosyl-(1->4)-beta-D-glucosyl-R <=> UDP + D-Galactosyl-(1->3)-beta-D-galactosyl-(1->4)-beta-D-glucosyl-R (R04431, EC 2.4.1.179)
  UDP-N-acetyl-alpha-D-glucosamine + Estradiol-17alpha 3-D-glucuronoside <=> UDP + 17alpha-(N-Acetyl-D-glucosaminyl)-estradiol 3-D-glucuronoside (R04451, EC 2.4.1.39)
  1,2-Diacyl-3-beta-D-galactosyl-sn-glycerol + UDP-alpha-D-galactose <=> Digalactosyl-diacylglycerol + UDP (R04469, EC 2.4.1.241)
  UDP-N-acetyl-D-mannosaminouronate + N-Acetyl-D-glucosaminyldiphosphoundecaprenol <=> N-Acetyl-beta-D-mannosaminuronosyl-(1->4)-N-acetyl-alpha-D-glucosaminyl-diphospho-ditrans,octacis-undecaprenol + UDP (R04477, EC 2.4.1.180)
  UDP-glucose + 5-(D-Galactosyloxy)-L-lysine-procollagen <=> UDP + 1,2-D-Glucosyl-5-D-(galactosyloxy)-L-lysine-procollagen (R04491, EC 2.4.1.66)
  UDP-N-acetyl-alpha-D-glucosamine + Lactosylceramide <=> UDP + N-Acetyl-beta-D-glucosaminyl-(1->3)-beta-D-galactosyl-(1->4)-beta-D-glucosyl-(1<->1)-ceramide (R04493, EC 2.4.1.206)
  UDP-N-acetyl-alpha-D-glucosamine + N-Acetyl-D-glucosaminyldiphosphodolichol <=> UDP + N,N'-Diacetylchitobiosyldiphosphodolichol (R04494, EC 2.4.1.141)
  UDP-alpha-D-galactose + N-Acetyl-beta-D-glucosaminyl-glycopeptide <=> UDP + beta-D-Galactosyl-1,4-N-acetyl-beta-D-glucosaminylglycopeptide (R04495, EC 2.4.1.38)
  UDP-apiose + Apigenin 7-O-beta-D-glucoside <=> UDP + Apigenin 7-O-[beta-D-apiosyl-(1->2)-beta-D-glucoside] (R04526, EC 2.4.2.25)
  UDP-alpha-D-galactose + N-Acetyllactosamine <=> UDP + alpha-D-Galactosyl-1,3-beta-D-galactosyl-1,4-N-acetyl-D-glucosamine (R04531, EC 2.4.1.87)
  UDP-alpha-D-galactose + alpha-L-Fucosyl-1,2-beta-D-galactoside <=> UDP + alpha-D-Galactosyl-(1,3)-[alpha-L-fucosyl-(1,2)]-D-galactoside (R04548, EC 2.4.1.37)
  UDP-N-acetyl-alpha-D-glucosamine + beta-D-Galactosyl-1,3-N-acetyl-alpha-D-galactosaminyl-R <=> UDP + beta-D-Galactosyl-1,3-(N-acetyl-beta-D-glucosaminyl-1,6)-N-acetyl-D-galactosaminyl-R (R04575, EC 2.4.1.102)
  UDP-glucose + Nuatigenin <=> UDP + Nuatigenin 3beta-D-glucopyranoside (R04577, EC 2.4.1.192)
  UDP-glucose + DIMBOA <=> UDP + DIMBOA-glucoside (R04579, EC 2.4.1.202)
  UDP-N-acetyl-D-galactosamine + GM3 <=> UDP + N-Acetyl-D-galactosaminyl-(N-acetylneuraminyl)-D-galactosyl-D-glucosylceramide (R04584, EC 2.4.1.92)
  UDP-N-acetyl-D-galactosamine + D-Glucuronyl-N-acetyl-1,3-beta-D-galactosaminylproteoglycan <=> UDP + N-Acetyl-beta-D-galactosaminyl-1,4-beta-D-glucuronyl-N-acetyl-1,3-beta-D-galactosaminylproteoglycan (R04603, EC 2.4.1.175)
  UDP-2,3-bis(3-hydroxytetradecanoyl)glucosamine + Lipid X <=> UDP + Lipid A disaccharide (R04606, EC 2.4.1.182)
  UDP-glucuronate + 3-beta-D-Galactosyl-4-beta-D-galactosyl-O-beta-D-xylosylprotein <=> UDP + 3-beta-D-Glucuronosyl-3-beta-D-galactosyl-4-beta-D-galactosyl-O-beta-D-xylosylprotein (R04607, EC 2.4.1.135)
  UDP-alpha-D-galactose + N-Acetyl-beta-D-glucosaminyl-(1->3)-beta-D-galactosyl-(1->4)-beta-D-glucosyl-(1<->1)-ceramide <=> UDP + 1,3-beta-D-Galactosyl-N-acetyl-D-glucosaminyl-1,3-beta-D-galactosyl-1,4-D-glucosylceramide (R04610, EC 2.4.1.86)
  UDP-N-acetyl-D-galactosamine + GM3 <=> UDP + N-Acetyl-D-galactosaminyl-1,4-beta-N-acetylneuraminyl-2,3-alpha-D-galactosyl-1,4-beta-D-glucosylceramide (R04615, EC 2.4.1.-)
  UDP-N-acetyl-alpha-D-glucosamine + 1,3-alpha-D-Mannosyl-1,2-alpha-D-mannosyl-1,2-alpha-D-mannosyl-D-mannose <=> UDP + 1,3-alpha-D-Mannosyl-(1,2-N-acetyl-alpha-D-glucosaminyl)-1,2-alpha-D-mannosyl-1,2-alpha-D-mannosyl-D-mannose (R04619, EC 2.4.1.138)
  UDP-alpha-D-galactose + N-Acetyl-D-galactosaminyl-(N-acetylneuraminyl)-D-galactosyl-D-glucosylceramide <=> UDP + D-Galactosyl-N-acetyl-D-galactosaminyl-(N-acetylneuraminyl)-D-galactosyl-D-glucosylceramide (R04631, EC 2.4.1.62)
  UDP-N-acetyl-alpha-D-glucosamine + beta-D-Galactosyl-1,3-(N-acetyl-beta-D-glucosaminyl-1,6)-N-acetyl-D-galactosaminyl-R <=> UDP + N-Acetyl-beta-D-glucosaminyl-1,3-beta-D-galactosyl-1,3-(N-acetyl-beta-D-glucosaminyl-1,6)-N-acetyl-D-galactosaminyl-R (R04636, EC 2.4.1.146)
  UDP-N-acetyl-alpha-D-glucosamine + N-Acetyl-beta-D-glucosaminyl-1,6-(N-acetyl-beta-D-glucosaminyl-1,2)-alpha-D-mannosyl-R <=> UDP + N-Acetyl-beta-D-glucosaminyl-1,6-(N-acetyl-beta-D-glucosaminyl-1,2)-(N-acetyl-beta-D-glucosaminyl-1,4)-alpha-D-mannosyl-R (R04642, EC 2.4.1.201)
  1,3-beta-D-Galactosyl-N-acetyl-D-glucosaminyl-1,3-beta-D-galactosyl-1,4-D-glucosylceramide + UDP-alpha-D-galactose <=> Ceramidepentasaccharide + UDP (R04644)
  1,3-beta-D-Galactosyl-N-acetyl-D-glucosaminyl-1,3-beta-D-galactosyl-1,4-D-glucosylceramide + UDP-N-acetyl-D-galactosamine <=> Ceramidepentasaccharide + UDP (R04645)
  UDP-N-acetyl-alpha-D-glucosamine + alpha-D-Mannosyl-1,6-(N-acetyl-beta-D-glucosaminyl-1,2-alpha-D-mannosyl-1,3)-beta-D-mannosyl-R <=> UDP + N-Acetyl-beta-D-glucosaminyl-1,2-alpha-D-mannosyl-1,6-(N-acetyl-beta-D-glucosaminyl-1,2-alpha-D-mannosyl-1,3)-beta-D-mannosyl-R (R04653, EC 2.4.1.143)
  UDP-N-acetyl-alpha-D-glucosamine + beta-D-Galactosyl-(1->4)-N-acetyl-beta-D-glucosaminyl-(1->3)-beta-D-galactosyl-(1->4)-beta-D-glucosyl-(1<->1)-ceramide <=> UDP + N-Acetyl-D-glucosaminyl-1,6-beta-D-galactosyl-1,4-N-acetyl-beta-D-glucosaminyl-1,3-beta-D-galactosyl-1,4-beta-D-glucosylceramide (R04654, EC 2.4.1.150)
  UDP-N-acetyl-alpha-D-glucosamine + beta-D-Galactosyl-(1->4)-N-acetyl-beta-D-glucosaminyl-(1->3)-beta-D-galactosyl-(1->4)-beta-D-glucosyl-(1<->1)-ceramide <=> UDP + N-Acetyl-D-glucosaminyl-1,3-beta-D-galactosyl-1,4-N-acetyl-beta-D-glucosaminyl-1,3-beta-D-galactosyl-1,4-beta-D-glucosylceramide (R04659, EC 2.4.1.149)
  UDP-N-acetyl-alpha-D-glucosamine + N-Acetyl-beta-D-glucosaminyl-1,2-alpha-D-mannosyl-1,3-(R1)-beta-D-mannosyl-R2 <=> UDP + N-Acetyl-beta-D-glucosaminyl-1,4-(N-acetyl-beta-D-glucosaminyl-1,2)-alpha-D-mannosyl-1,3-beta-D-mannosyl-R (R04662, EC 2.4.1.145)
  UDP-N-acetyl-alpha-D-glucosamine + 6-(2-[N-Acetyl-beta-D-glucosaminyl]-alpha-D-mannosyl)-beta-D-mannosyl-R <=> UDP + 6-(2,6-Bis[N-acetyl-beta-D-glucosaminyl]-alpha-D-mannosyl)-beta-D-mannosyl-R (R04665, EC 2.4.1.155)
  UDP-glucuronate + Estriol <=> UDP + 16-Glucuronide-estriol (R04683, EC 2.4.1.17)
  Isoquercitrin + UDP-L-rhamnose <=> Rutin + UDP (R04900, EC 2.4.1.159)
  UDP-glucose + Cyanohydrin <=> Cyanoglycoside + UDP (R04948, EC 2.4.1.178, 2.4.1.63)
  Undecaprenyl-diphospho-N-acetylmuramoyl-L-alanyl-D-glutamyl-meso-2,6-diaminopimeloyl-D-alanyl-D-alanine + UDP-N-acetyl-alpha-D-glucosamine <=> Undecaprenyl-diphospho-N-acetylmuramoyl-(N-acetylglucosamine)-L-alanyl-D-glutamyl-meso-2,6-diaminopimeloyl-D-alanyl-D-alanine + UDP (R05032, EC 2.4.1.227)
  Trigalactosyl-diacylglycerol + UDP <=> Digalactosyl-diacylglycerol + UDP-alpha-D-galactose (R05080)
  4-Hydroxyphenylethanol + UDP-glucose <=> Salidroside + UDP (R05083, EC 2.4.1.-)
  Gal-alpha1->3(Fuc-alpha1->2)Gal-beta1->3GlcNAc-beta1->3LacCer + UDP <=> Fuc-alpha1->2Gal-beta1->3GlcNAc-beta1->3Gal-beta1->4Glc-beta1-1'Cer + UDP-alpha-D-galactose (R05107)
  Fuc-alpha1->2Gal-beta1->3GlcNAc-beta1->3Gal-beta1->4Glc-beta1-1'Cer + UDP-N-acetyl-D-galactosamine <=> Type A glycolipid + UDP (R05108)
  UDP-N-acetyl-D-galactosamine + GD3 <=> UDP + GD2 (R05109, EC 2.4.1.92)
  UDP-alpha-D-galactose + GD2 <=> UDP + GD1b (R05110, EC 2.4.1.62)
  UDP-alpha-D-galactose + GA2 <=> UDP + GA1 (R05111, EC 2.4.1.62)
  UDP-glucose + 1,2-Diacyl-3-alpha-D-glucosyl-sn-glycerol <=> UDP + alpha-Kojibiosyldiacylglycerol (R05164, EC 2.4.1.208)
  n UDP-D-galacturonate <=> n UDP + Pectin (R05191, EC 2.4.1.43)
  UDP-glucose + cis-p-Coumarate <=> 4'-O-beta-D-Glucosyl-cis-p-coumarate + UDP (R05324, EC 2.4.1.209)
  UDP-glucose + Limonin <=> Glucosyl-limonin + UDP (R05325, EC 2.4.1.210)
  n UDP-N-acetyl-alpha-D-glucosamine + n UDP-glucuronate <=> Hyaluronate + 2n UDP (R05327, EC 2.4.1.212)
  UDP-N-acetyl-D-mannosamine + N-Acetyl-D-glucosaminyldiphosphoundecaprenol <=> UDP + N-Acetyl-beta-D-mannosaminyl-1,4-N-acetyl-D-glucosaminyldiphosphoundecaprenol (R05566, EC 2.4.1.187)
  UDP-N-acetyl-D-galactosamine + alpha-D-Galactosyl-(1->4)-beta-D-galactosyl-(1->4)-beta-D-glucosyl-(1<->1)-ceramide <=> UDP + Globoside (R05631, EC 2.4.1.79)
  MurAc(oyl-L-Ala-D-gamma-Glu-L-Lys-D-Ala-D-Ala)-diphospho-undecaprenol + UDP-N-acetyl-alpha-D-glucosamine <=> Undecaprenyl-diphospho-N-acetylmuramoyl-(N-acetylglucosamine)-L-alanyl-gamma-D-glutamyl-L-lysyl-D-alanyl-D-alanine + UDP (R05662, EC 2.4.1.227)
  UDP-glucose + Hydroquinone <=> UDP + Arbutin (R05769, EC 2.4.1.218)
  UDP-glucose + Vomilenine <=> UDP + Raucaffricine (R05882, EC 2.4.1.219)
  UDP-glucose + N-Acetyl-D-glucosaminyldiphosphoundecaprenol <=> UDP + beta-D-Glucosyl-1,4-N-acetyl-D-glucosaminyldiphosphoundecaprenol (R06047, EC 2.4.1.188)
  UDP-glucose + Indoxyl <=> UDP + Indican (R06048, EC 2.4.1.220)
  Pelargonidin + UDP-glucose <=> Pelargonidin 3-O-glucoside + UDP (R06534, EC 2.4.1.115)
  Cyanidin + UDP-glucose <=> Cyanidin 3-O-glucoside + UDP (R06535, EC 2.4.1.115)
  Delphinidin + UDP-glucose <=> Delphinidin 3-O-glucoside + UDP (R06536, EC 2.4.1.115)
  Cyanidin 3-O-glucoside + UDP-glucose <=> Cyanidin 3,5-O-diglucoside + UDP (R06546, EC 2.4.1.298)
  Cyanidin 3-O-(6-O-p-coumaroyl)glucoside + UDP-glucose <=> Cyanidin 3-O-(6-O-p-coumaroyl)glucoside-5-O-glucoside + UDP (R06547, EC 2.4.1.298)
  Kaempferol + UDP-glucose <=> Kaempferol 3-O-glucoside + UDP (R06611, EC 2.4.1.91)
  Biochanin A + UDP-glucose <=> Biochanin A-beta-D-glucoside + UDP (R06795, EC 2.4.1.170)
  Pelargonidin 3-O-glucoside + UDP-L-rhamnose <=> Pelargonidin 3-O-rutinoside + UDP (R06802, EC 2.4.1.-)
  Pelargonidin 3-O-rutinoside + UDP-glucose <=> Pelargonidin 3-O-rutinoside 5-O-beta-D-glucoside + UDP (R06803, EC 2.4.1.116)
  Kaempferol 3-O-glucoside + UDP-glucose <=> Kaempferol 3-O-beta-D-glucosyl-(1->2)-beta-D-glucoside + UDP (R06804, EC 2.4.1.239)
  Kaempferol 3-O-beta-D-glucosyl-(1->2)-beta-D-glucoside + UDP-glucose <=> Kaempferol 3-sophorotrioside + UDP (R06805, EC 2.4.1.240)
  Kaempferol + UDP-alpha-D-galactose <=> Kaempferol-3-O-galactoside + UDP (R06808, EC 2.4.1.234)
  Quercetin + UDP-glucose <=> Quercimeritrin + UDP (R06810, EC 2.4.1.237)
  Rutin + UDP-D-xylose <=> Quercetin 3-(2G-xylosylrutinoside) + UDP (R06811, EC 2.4.2.35)
  Isoquercitrin + UDP-glucose <=> Quercetin 3-O-beta-D-glucosyl-(1->2)-beta-D-glucoside + UDP (R06812, EC 2.4.1.239)
  Quercetin 3-O-beta-D-glucosyl-(1->2)-beta-D-glucoside + UDP-glucose <=> Quercetin 3-sophorotrioside + UDP (R06813, EC 2.4.1.240)
  Isoquercitrin + UDP-D-xylose <=> Quercetin 3-O-[beta-D-xylosyl-(1->2)-beta-D-glucoside] + UDP (R06814, EC 2.4.2.35)
  Cyanidin 3-O-glucoside + UDP-L-rhamnose <=> Cyanidin 3-O-rutinoside + UDP (R06818, EC 2.4.1.-)
  Cyanidin 3-O-rutinoside + UDP-glucose <=> Cyanidin 3-O-rutinoside 5-O-beta-D-glucoside + UDP (R06819, EC 2.4.1.116)
  Naringenin 7-O-beta-D-glucoside + UDP-L-rhamnose <=> Naringin + UDP (R06820, EC 2.4.1.236)
  Apigenin 7-O-beta-D-glucoside + UDP-L-rhamnose <=> Apigenin 7-O-neohesperidoside + UDP (R06826, EC 2.4.1.236)
  Luteolin 7-O-glucuronide + UDP-glucuronate <=> Luteolin 7-O-[beta-D-glucuronosyl-(1->2)-beta-D-glucuronide] + UDP (R06827, EC 2.4.1.190)
  Luteolin 7-O-[beta-D-glucuronosyl-(1->2)-beta-D-glucuronide] + UDP-glucuronate <=> Luteolin 7-O-[beta-D-glucuronosyl-(1->2)-beta-D-glucuronide]-4'-O-beta-D-glucuronide + UDP (R06828, EC 2.4.1.191)
  Luteolin 7-O-beta-D-glucoside + UDP-L-rhamnose <=> Scolymoside + UDP (R06829, EC 2.4.1.236)
  UDP-6-sulfoquinovose + 1,2-Diacyl-sn-glycerol <=> Sulfoquinovosyldiacylglycerol + UDP (R06867)
  Trichloroethanol + UDP-glucuronate <=> Trichloroethanol glucuronide + UDP (R07106, EC 2.4.1.17)
  UDP-N-acetyl-alpha-D-glucosamine + 6-(alpha-D-Mannosyl)-beta-D-mannosyl-R <=> UDP + 6-(2-[N-Acetyl-beta-D-glucosaminyl]-alpha-D-mannosyl)-beta-D-mannosyl-R (R07258, EC 2.4.1.143)
  UDP-N-acetyl-alpha-D-glucosamine + beta-D-Mannosyl-R <=> UDP + 4-(N-Acetyl-beta-D-glucosaminyl)-beta-D-mannosyl-R (R07259, EC 2.4.1.144)
  UDP-glucose + cis-Zeatin <=> UDP + O-beta-D-Glucopyranosyl-cis-zeatin (R07260, EC 2.4.1.215)
  UDP-glucose + Anthocyanin <=> UDP + Anthocyanin 3'-O-beta-D-glucoside (R07266, EC 2.4.1.238)
  UDP-glucose + Isoflavone <=> UDP + Isoflavone 7-O-beta-D-glucoside (R07332, EC 2.4.1.170)
  UDP-glucose + Flavanone <=> UDP + Flavanone 7-O-beta-D-glucoside (R07333, EC 2.4.1.185)
  beta-D-Glucuronosyl-(1->4)-N-acetyl-alpha-D-glucosaminylproteoglycan + UDP-N-acetyl-alpha-D-glucosamine <=> UDP + N-Acetyl-alpha-D-glucosaminyl-(1->4)-beta-D-glucuronosyl-(1->4)-N-acetyl-alpha-D-glucosaminylproteoglycan (R07334, EC 2.4.1.224)
  UDP-glucuronate + N-Acetyl-alpha-D-glucosaminyl-(1->4)-beta-D-glucuronosylproteoglycan <=> UDP + beta-D-Glucuronosyl-(1->4)-N-acetyl-alpha-D-glucosaminyl-(1->4)-beta-D-glucuronosylproteoglycan (R07335, EC 2.4.1.225)
  UDP-glucuronate + N-Acetyl-beta-D-galactosaminyl-(1->4)-beta-D-glucuronosylproteoglycan <=> UDP + beta-D-Glucuronosyl-(1->3)-N-acetyl-beta-D-galactosaminyl-(1->4)-beta-D-glucuronosylproteoglycan (R07336, EC 2.4.1.226)
